Pathway figure: Estrogen-mediated aldosterone production in the adrenocortical zona
Paper: Effect of Pituitary-Target Gland Axis on RAAS in the Context of COVID-19. Baofeng Wu, et al. Int J Med Sci. 2025;22(13). PMC12375137, F4
Text mining of the figure suggests these Homo sapiens genes: CAMP

Caption: Estrogen-mediated aldosterone production in the adrenocortical zona. Estrogen mediates vascular endothelial cell relaxation by acting on ERα and ERβ. Estrogen dimerizes with ERβ and binds to ERE in the nucleus, inhibiting the transcription of CYP11B2, thereby reducing aldosterone synthesis. GPER1 induces the expression of aldosterone synthase through the AC/PKA signaling pathway, which ERβ-mediated effects can physiologically inhibit. E, estrogen; ERα, estrogen receptor type α; ERβ, estrogen receptor type β; GPER1, G protein-coupled estrogen receptor type 1; eNOS, nitric oxide synthase; NO, nitric oxide;cGMP, cyclic guanosine monophosphate; ERE, estrogen response element; AC, adenylate cyclase; ATP, adenosine triphosphate; cAMP, cyclic adenosine monophosphate; PKA, protein kinase A
